MIBiG BGC0000933: xiamenmycin A

Organism: Streptomyces xiamenensis (NCBI taxon 408015)
Biosynthetic class: other
Locus: KF313919.1
Annotation: completeness unknown, quality questionable.

Compounds
- xiamenmycin A: C21H29NO6, 391.1995 Da; SMILES C[C@H]([C@@H](C(=O)O)NC(=O)C1=CC2=C(C=C1)O[C@@]([C@H](C2)O)(C)CCC=C(C)C)O; database ids pubchem:71510876

Genes, in cluster order
- AGY49247.1 (520 aa, + strand): XimA. predicted role: biosynthetic, additional; domain order AMP-binding
- AGY49248.1 (313 aa, + strand): XimB. predicted role: biosynthetic, additional; domains ubiA
- AGY49245.1 (196 aa, + strand): XimC
- AGY49246.1 (473 aa, + strand): XimD. predicted role: biosynthetic, additional
- AGY49249.1 (124 aa, + strand): XimE

References: PMID 24919072